Organism: Homo sapiens
Assembly: Heterodimer

Components:
- FXR1 (RNA-binding protein FXR1, UniProt P51114), 1 copy
- FMR1 (Fragile X messenger ribonucleoprotein 1, UniProt Q06787), 1 copy

hu.MAP: huMAP3_08427.1
Evidence: biological system reconstruction evidence based on paralogy evidence used in manual assertion (ECO:0005546)
References: PMID 17850748, PMID 32878499, PMID 30765518, PMID 7489725

Complex: FMR1-FXR1 RNA-binding complex
Complex Portal accession: CPX-8306

mRNA binding complex that play a critical role in mRNA metabolism, regulating alternative mRNA splicing, mRNA stability, mRNA dendritic transport and postsynaptic local protein synthesis of target mRNAs.Undergoes liquid-liquid phase separation on binding to target mRNAs leading to their assembly into cytoplasmic membrane‐less ribonucleoprotein stress granules that both concentrates mRNAs with associated regulatory factors and also sequesters them in the cytoplasm preventing nuclear functions such as alternative splicing, transcriptional regulation or mRNA processing.

Gene Ontology: cytoplasmic stress granule (GO:0010494); mRNA binding (GO:0003729); regulation of mRNA metabolic process (GO:1903311)